Viridiplantae: enzymatic reactions outside pathways, EC 4.3

Source: PlantCyc

Reactions:
- D-serine => pyruvate + ammonium (EC 4.3.1.18; DSERDEAM-RXN)
   enzyme: serine racemase [Arabidopsis thaliana], encoded by AT4G11640; evidence: PMID 16483618. Note: A cDNA clone was isolated from Arabidopsis thaliana and recombinantly expressed in E.coli. The functional protein encoded was shown to be a serine racemase. Specific activities of racemization of L-serine to D-serine and dehydration of L-serine to pyruvate were demonstrated, indicating that it is a bifunctional enzyme
   enzyme: serine racemase [Oryza sativa], encoded by SerR; evidence: PMID 19249065. Note: A cDNA clone was isolated from germinated unpolished Oryza sativa grains which contain a higher amount of D-serine. This gene encoded a putative serine racemase gene called serr. This gene was recombinantly expressed in E.coli, the gene product was purified to homogeniety. This enzyme was bifunctional and catalyzed serine racemization and dehydratase activity.
   enzyme: serine racemase [Hordeum vulgare], encoded by sr; evidence: PMID 17499824. Note: A cDNA clone was isolated from Hordeum vulgare. The cDNA encoded a serine racemase. The gene product was purified and shown to catalyze the racemization of D-serine as well as the dehydration of serine to pyruvate. The enzyme requires PLP and cations like Ca2+ and Mg2+.
- L-threonine => 2-oxobutanoate + ammonium (EC 4.3.1.19; THREDEHYD-RXN)
   enzyme: threonine deaminase [Arabidopsis thaliana], gene not recorded; evidence: PMID 12427039, 11106492. Note: The Arabidopsis threonine deaminase is a homotetramer. The enzyme has two allosteric effectors, it is feedback inhibited by isoleucine, and that the inhibition is reversed by valine. Binding of isoleucine induces conformational changes, leading to dissociation of the tetramer into dimmers and simultaneous enzyme inhibition. The tetrameric form is restored by addition of valine. It was further elucidated that each monomer has two domains, a catalytic domain and a regulatory domain. Each regulatory domain has two different effector-binding sites, containing Y449 and Y543. Y449 is a high-affinity binding site for isoleucine, whereas Y543 is a low-affinity binding site. The high-affinity Y449 site also binds valine. Interaction of valine with the Y449 site induces conformational changes, leading to reversal of isoleucine binding and reversal of inhibition.
